Caption: Interleukin 6 signaling scheme of the interleukin 6/signal transducer and activator of transcription 3 signaling pathway. IL-6: Interleukin 6; STAT3: Signal transducer and activator of transcription 3; sIL-6R: Soluble IL-6 receptor; IL-6R: IL-6 receptor; JAK: Janus kinase; MAPK: Mitogen-activated protein kinase; VEGF: Vascular endothelial growth factor; ANG: Angiopoietin.
Paper: Role of interleukin-6 in Barrett’s esophagus pathogenesis. Katerina Dvorak, et al. World J Gastroenterol. 2013 Apr 21;19(15):2307-2312. PMC3631981, Figure 1
Pathway figure: Interleukin 6 signaling scheme of the interleukin 6/signal transducer and activator of transcription 3 signaling pathway
